Mechanisms that ensure the fidelity of chromosome segregation, especially the SAC are required to maintain genome integrity and homeostasis of stem and progenitor cells
Chromosome integrity checkpoints in stem and progenitor cells: transitions upon differentiation, pathogenesis, and aging. Andreas Brown, et al. Cell Mol Life Sci. 2018;75(20):3771-3779. PMC6154040, F2

Mechanisms that ensure the fidelity of chromosome segregation, especially the SAC are required to maintain genome integrity and homeostasis of stem and progenitor cells. Whereas a growing number of studies demonstrate the activity of the SAC and the tetraploidy (post-mitotic) checkpoint in these cells, it is not clear yet, whether they also activate a pathway homologous to the DC. Strikingly, many reports illustrate that without these mechanisms, stem and progenitor cells may take the route towards chromosomal instability, provoking loss of functionality, transformation and, ultimately, cancer
